MNXR164395: reaction in the MetaNetX namespace

Reaction: (3alphaS,21S)-strictosidinate + H(+) + H2O = Secologanate + tryptamine
Mass and charge balanced.
Compounds:
- (3alphaS,21S)-strictosidinate (MNXM1100392; metacycM:CPD-21271), C26H32N2O9, charge 0, SMILES C=C[C@H]1[C@H](O[C@H]2O[C@@H](CO)[C@H](O)[C@@H](O)[C@@H]2O)OC=C(C(=O)[O-])[C@H]1C[C@@H]1[NH2+]CCC2=C1NC1=CC=CC=C12
- H(+) (MNXM1; mnx:PROTON), H, charge 1, SMILES [H+]
- H2O (WATER; mnx:WATER), H2O, charge 0, SMILES [H]O[H]
- Secologanate (MNXM5297; chebi:9075), C16H22O10, charge 0, SMILES C=C[C@H]1[C@H](O[C@@H]2O[C@H](CO)[C@@H](O)[C@H](O)[C@H]2O)OC=C(C(=O)O)[C@H]1CC=O
- tryptamine (MNXM806; chebi:57887), C10H13N2, charge 1, SMILES [NH3+]CCC1=CNC2=CC=CC=C12
EC numbers: 4.3.3.2 (Transferred entry: 3.5.99.13)

The same reaction in each source database:
- MetaCyc RXN-19641: tryptamine + secologanate => (3alphaS,21S)-strictosidinate + H2O
- ModelSEED rxn47563: Tryptamine + Secologanate = H2O + (3alphaS,21S)-strictosidinate
